Pathway: fatty acid biosynthesis
Organism: Rhizobium meliloti (Ensifer meliloti) (Sinorhizobium meliloti)

Class: Lipid metabolism

Member: Enoyl-[acyl-carrier-protein] reductase [NADH] FabI, gene fabI, UniProt Q9X450, EC 1.3.1.9
  a 2,3-saturated acyl-[ACP] + NAD(+) = a (2E)-enoyl-[ACP] + NADH + H(+) [RHEA:10240]
  Function: Catalyzes the reduction of a carbon-carbon double bond in an enoyl moiety that is covalently linked to an acyl carrier protein (ACP). Involved in the elongation cycle of fatty acid which are used in the lipid metabolism (By similarity).
